NUP2 (SGD:S000004327)
Organism: Saccharomyces cerevisiae S288C
Type: Gene Ontology causal activity model

Annotated activities:
- NUP2 acts in post-transcriptional tethering of RNA polymerase II gene DNA at nuclear periphery [mutant phenotype: PMID 20932479]
- NUP2 acts in NLS-bearing protein import into nucleus [genetic interaction: PMID 15039779]
- NUP2 acts in transcription-dependent tethering of RNA polymerase II gene DNA at nuclear periphery [mutant phenotype: PMID 20932479]
- NUP2 acts in protein export from nucleus [mutant phenotype: PMID 10725229]
- NUP2 acts in protein localization to nuclear inner membrane [mutant phenotype: PMID 16929305]
- NUP2 acts in silent mating-type cassette heterochromatin formation [mutant phenotype: PMID 21818277]
- NUP2 acts in poly(A)+ mRNA export from nucleus [mutant phenotype: PMID 21036941]
- NUP2 acts in mRNA export from nucleus in response to heat stress [mutant phenotype: PMID 18258809]
- NUP2 acts in subtelomeric heterochromatin formation [mutant phenotype: PMID 16365162]
- NUP2 has small GTPase binding; input GSP1 [physical interaction: PMID 7638224]
- NUP2 has structural constituent of nuclear pore [genetic interaction: PMID 11387327]
Other statements:
- NUP2 (located in mitochondrion) [high throughput direct assay: PMID 16823961]
- NUP2 (part of nuclear pore cytoplasmic filaments) [direct assay: PMID 11425876]
- NUP2 (part of nuclear pore nuclear basket) [direct assay: PMID 10725229]